Reaction: UDP-N-acetyl-alpha-D-glucosamine (MNXM1104529) + di-trans,poly-cis-Undecaprenyl phosphate (MNXM1372531) = UMP (MNXM1104823) + N-Acetyl-D-glucosaminyldiphosphoundecaprenol (MNXM1363752)
Mass and charge balanced.
Compounds:
- UDP-N-acetyl-alpha-D-glucosamine (MNXM1104529; chebi:57705), C17H25N3O17P2, charge -2, SMILES CC(=O)N[C@H]1[C@@H](OP(=O)([O-])OP(=O)([O-])OC[C@H]2O[C@@H](N3C=CC(=O)NC3=O)[C@H](O)[C@@H]2O)O[C@H](CO)[C@@H](O)[C@@H]1O
- di-trans,poly-cis-Undecaprenyl phosphate (MNXM1372531; keggC:C17556), C55H91O4P, charge 0, SMILES CC(C)=CCC/C(C)=C/CC/C(C)=C/CC/C(C)=C\CC/C(C)=C\CC/C(C)=C\CC/C(C)=C\CC/C(C)=C\CC/C(C)=C\CC/C(C)=C\CC/C(C)=C\COP(=O)(O)O
- UMP (MNXM1104823; chebi:57865), C9H11N2O9P, charge -2, SMILES O=C1C=CN([C@@H]2O[C@H](COP(=O)([O-])[O-])[C@@H](O)[C@H]2O)C(=O)N1
- N-Acetyl-D-glucosaminyldiphosphoundecaprenol (MNXM1363752; keggC:C01289), C63H105NO12P2, charge 0, SMILES CC(=O)N[C@H]1[C@@H](OP(=O)(O)OP(=O)(O)OC/C=C(/C)CC/C=C(/C)CC/C=C(/C)CC/C=C(/C)CC/C=C(/C)CC/C=C(/C)CC/C=C(/C)CC/C=C(/C)CC/C=C(\C)CC/C=C(\C)CCC=C(C)C)O[C@H](CO)[C@@H](O)[C@@H]1O

The same reaction in each source database:
- KEGG: UDP-N-acetyl-alpha-D-glucosamine + di-trans,poly-cis-Undecaprenyl phosphate <=> N-Acetyl-D-glucosaminyldiphosphoundecaprenol + UMP

Names: UDP-N-acetyl-D-glucosamine:undecaprenyl-phosphate N-acetyl-D-glucosamine phosphotransferase; UDP-N-acetylglucosamine--undecaprenyl-phosphate N-acetylglucosaminephosphotransferase
EC numbers: 2.7.8.33 (UDP-N-acetylglucosamine--undecaprenyl-phosphate N-acetylglucosaminephosphotransferase)
Source identifiers: KEGG R08856
MetaNetX MNXR196226
